# 2-Chlorophenylhydrazine hydrochloride
KEGG compound C11582
Also called: o-Chlorophenylhydrazine hydrochloride

## Properties
  Formula: C6H7ClN2. HCl
  Exact mass: 178.0065
  Mol weight: 179.04

## Cross-references
  CAS: 41052-75-9
  PubChem: 13747
  ChEBI: 1046
  J-GLOBAL: J257.191I
